SCO1410 - Streptomycetaceae
Streptomycetaceae, RegPrecise 3

Regulator family: GntR/Others
Regulator type: Transcription factor
Genomes: Streptomyces coelicolor A3(2) (10 genes); Streptomyces avermitilis MA-4680 (4 genes); Streptomyces scabiei 87.22 (6 genes)
Most common sites: GATCGTTCAACGATC, GATCGTTGAACGATC

Regulated gene orthologs, most conserved first:
- SCO1410 (Transcriptional regulator, GntR family): 3 of 3 genomes (SCO1410, SAV_6942, SCAB_76011)
- COG2814 (Major facilitator superfamily transporter): 3 of 3 genomes (SCO1411, SAV_6941, SCAB_76001)
- COG4336 (hypothetical protein possibly connected to lactam utilization and allophanate hydrolase): 3 of 3 genomes (SCO1412, SAV_6940, SCAB_75991)
- COG1540 (Uncharacterized proteins, homologs of lactam utilization protein B): 3 of 3 genomes (SCO0441, SAV_6939, SCAB_75981)
- alhA (Putative allophanate hydrolase 2, subunit 1 (EC 3.5.1.54)): 2 of 3 genomes (SCO0442, SCAB_75971)
- alhB (Putative allophanate hydrolase 2, subunit 2 (EC 3.5.1.54)): 2 of 3 genomes (SCO0443, SCAB_75961)
- SCF51A.18c (FIG015373: Membrane protein): 1 of 3 genomes (SCO0440)
- SCF51A.17c (FIG001614: Membrane protein): 1 of 3 genomes (SCO0439)
- pcp (Pyrrolidone-carboxylate peptidase (EC 3.4.19.3)): 1 of 3 genomes (SCO0438)
- SCF51A.15c (conserved hypothetical protein SCF51A.15c): 1 of 3 genomes (SCO0437)
